Text mining of the figure suggests these Homo sapiens genes: KL, RAN, APP, MAL, MAX, COMP, IS1

Caption: SRRGs in the “pathway in cancer” provided by the KEGG pathway database. The red and yellow boxes indicate resistance-promoting and inhibiting genes, respectively. SRRGs, sorafenib-resistance-related genes; KEGG, Kyoto Encyclopedia of Genes and Genomes.
Paper: Underlying mechanism of sorafenib resistance in hepatocellular carcinoma: a bioinformatics study based on validated resistance-related genes. Yu Song, et al. J Gastrointest Oncol. 2021 Aug;12(4):1895-1904. PMC8421901, F3
Pathway figure: Underlying mechanism of sorafenib resistance in hepatocellular carcinoma: a bioinformatics study based on validated resistance-related genes
